MNXR206873: reaction in the MetaNetX namespace

Reaction: diglyceride (MNXM1560580) + Sm (D18:0/25:0), Sphingomyelin (MNXM744901) = N-acylsphingosine (MNXM1563937) + Phosphatidylcholine (MNXM1564056)
Not balanced or not checked.
Compounds:
- diglyceride (MNXM1560580; vmhM:dag_hs), C47H68O5, charge 0, SMILES CCC=CCC=CCC=CCC=CCC=CCC=CCCC(=O)OCC(CO)OC(=O)CCC=CCC=CCC=CCC=CCC=CCC=CCC
- Sm (D18:0/25:0), Sphingomyelin (MNXM744901; biggM:sphmyln1825_hs), C48H100N2O6P, charge 1, SMILES CCCCCCCCCCCCCCCCCCCCCCCCC(=O)NC(COP(=O)(O)OCC[N+](C)(C)C)C(O)CCCCCCCCCCCCCCC
- N-acylsphingosine (MNXM1563937; vmhM:crm_hs), C19H36NO3*, charge 0, SMILES [*]C(=O)N[C@@H](CO)[C@H](O)/C=C/CCCCCCCCCCCCC
- Phosphatidylcholine (MNXM1564056; vmhM:pchol_hs), C10H18NO8P*2, charge 0, SMILES [*]C(=O)OCC(COP(=O)([O-])OCC[N+](C)(C)C)OC([*])=O

The same reaction in each source database:
- VMH SMS15: Phosphatidylcholine + N-acylsphingosine => diglyceride + Sm (D18:0/25:0), Sphingomyelin
